Kinetic measurements of one enzymatic reaction
Mycobacterium smegmatis: Acyltransferases (EC 2.3.1), MSMEG_5458 (A0R3F9), acsA (P9WQD1). Source: Reversible acetylation and inactivation of Mycobacterium tuberculosis acetyl-CoA synthetase is dependent on cAMP (PMID 21627103).
  forward direction; activated by 3',5'-Cyclic AMP; rate law Michaelis-Menten; recombinant; pH 7.5, 22 °C; Km(Acetyl-CoA) 3.1e-06 ± 2e-07 M, concentration(Acetyl-CoA synthetase) 0.0001 M, kcat 0.06 ± 0.002 s^-1, concentration(unknown compound) 4e-07 M, concentration(3',5'-Cyclic AMP) 0.001 M, kcat/Km(Acetyl-CoA) 1.8e+04 ± 2000 M^-1 s^-1
  forward direction; activated by 3',5'-Cyclic AMP; rate law Michaelis-Menten; recombinant; pH 7.5, 22 °C; concentration(3',5'-Cyclic AMP) 0.001 M, concentration(Acetyl-CoA) 0.0002 M, concentration(unknown compound) 4e-07 M, kcat 0.06 ± 0.002 s^-1, Km(Acetyl-CoA synthetase) 1.02e-05 ± 1.1e-06 M, kcat/Km(Acetyl-CoA synthetase) 6000 ± 700 M^-1 s^-1

Reaction: Acetyl-CoA + Acetyl-CoA synthetase <-> Coenzyme A + acetylated Acetyl-CoA synthetase (SABIO-RK)